purC
Escherichia coli K-12 MG1655, RegulonDB 14.5

Location: 2596905-2597618, reverse strand
Promoter sequences: the transcription start is the capital letter

Genes in order:
1. purC (b2476): phosphoribosylaminoimidazole-succinocarboxamide synthase

Transcription units:
- purC, from promoter purCp (sigma70), start -163 from purC, sequence ttagcaagtaaaaatacagggctggaatcatccggcccttttttctgatatgatacgcaaAcgtgtgcgtctgcaggaaaa; repressed by PurR-hypoxanthine. Unrated evidence, PMID 2404765, 28644990.
